Peptidoglycan biosynthesis in Geobacter metallireducens (strain ATCC 53774 / DSM 7210 / GS-15)

Class: Cell wall biogenesis

Member: Probable peptidoglycan glycosyltransferase FtsW, gene ftsW (Gmet_0411), UniProt Q39YM0, EC 2.4.99.28
  [GlcNAc-(1->4)-Mur2Ac(oyl-L-Ala-gamma-D-Glu-L-Lys-D-Ala-D-Ala)](n)-di-trans,octa-cis-undecaprenyl diphosphate + beta-D-GlcNAc-(1->4)-Mur2Ac(oyl-L-Ala-gamma-D-Glu-L-Lys-D-Ala-D-Ala)-di-trans,octa-cis-undecaprenyl diphosphate = [GlcNAc-(1->4)-Mur2Ac(oyl-L-Ala-gamma-D-Glu-L-Lys-D-Ala-D-Ala)](n+1)-di-trans,octa-cis-undecaprenyl diphosphate + di-trans,octa-cis-undecaprenyl diphosphate + H(+) [RHEA:23708]
  Location: Cell inner membrane; Multi-pass membrane protein
  Evidence for the pathway: by sequence model
Member: Phospho-N-acetylmuramoyl-pentapeptide-transferase, gene mraY (Gmet_0409), UniProt Q39YM2, EC 2.7.8.13
  UDP-N-acetyl-alpha-D-muramoyl-L-alanyl-gamma-D-glutamyl-meso-2,6-diaminopimeloyl-D-alanyl-D-alanine + di-trans,octa-cis-undecaprenyl phosphate = di-trans,octa-cis-undecaprenyl diphospho-N-acetyl-alpha-D-muramoyl-L-alanyl-D-glutamyl-meso-2,6-diaminopimeloyl-D-alanyl-D-alanine + UMP [RHEA:28386]
  Cofactors: Mg(2+)
  Location: Cell inner membrane; Multi-pass membrane protein
  Evidence for the pathway: by sequence model
Member: UDP-N-acetylglucosamine 1-carboxyvinyltransferase, gene murA (Gmet_0382), UniProt Q39YP9, EC 2.5.1.7
  phosphoenolpyruvate + UDP-N-acetyl-alpha-D-glucosamine = UDP-N-acetyl-3-O-(1-carboxyvinyl)-alpha-D-glucosamine + phosphate [RHEA:18681]
  Location: Cytoplasm
  Function: Cell wall formation. Adds enolpyruvyl to UDP-N-acetylglucosamine.
  Evidence for the pathway: by sequence model
Member: UDP-N-acetylenolpyruvoylglucosamine reductase, gene murB (Gmet_0414), UniProt Q39YL7, EC 1.3.1.98
  UDP-N-acetyl-alpha-D-muramate + NADP(+) = UDP-N-acetyl-3-O-(1-carboxyvinyl)-alpha-D-glucosamine + NADPH + H(+) [RHEA:12248]
  Cofactors: FAD
  Location: Cytoplasm
  Evidence for the pathway: by sequence model
Member: UDP-N-acetylmuramate--L-alanine ligase, gene murC (Gmet_0413), UniProt Q39YL8, EC 6.3.2.8
  UDP-N-acetyl-alpha-D-muramate + L-alanine + ATP = UDP-N-acetyl-alpha-D-muramoyl-L-alanine + ADP + phosphate + H(+) [RHEA:23372]
  Location: Cytoplasm
  Evidence for the pathway: by sequence model
Member: UDP-N-acetylmuramoylalanine--D-glutamate ligase, gene murD (Gmet_0410), UniProt Q39YM1, EC 6.3.2.9
  UDP-N-acetyl-alpha-D-muramoyl-L-alanine + D-glutamate + ATP = UDP-N-acetyl-alpha-D-muramoyl-L-alanyl-D-glutamate + ADP + phosphate + H(+) [RHEA:16429]
  Location: Cytoplasm
  Function: Cell wall formation. Catalyzes the addition of glutamate to the nucleotide precursor UDP-N-acetylmuramoyl-L-alanine (UMA).
  Evidence for the pathway: by sequence model
Member: UDP-N-acetylmuramoyl-L-alanyl-D-glutamate--2,6-diaminopimelate ligase, gene murE (Gmet_0407), UniProt Q39YM4, EC 6.3.2.13
  UDP-N-acetyl-alpha-D-muramoyl-L-alanyl-D-glutamate + meso-2,6-diaminopimelate + ATP = UDP-N-acetyl-alpha-D-muramoyl-L-alanyl-gamma-D-glutamyl-meso-2,6-diaminopimelate + ADP + phosphate + H(+) [RHEA:23676]
  Cofactors: Mg(2+)
  Location: Cytoplasm
  Evidence for the pathway: by sequence model
Member: UDP-N-acetylglucosamine--N-acetylmuramyl-(pentapeptide) pyrophosphoryl-undecaprenol N-acetylglucosamine transferase, gene murG (Gmet_0412), UniProt Q39YL9, EC 2.4.1.227
  di-trans,octa-cis-undecaprenyl diphospho-N-acetyl-alpha-D-muramoyl-L-alanyl-D-glutamyl-meso-2,6-diaminopimeloyl-D-alanyl-D-alanine + UDP-N-acetyl-alpha-D-glucosamine = di-trans,octa-cis-undecaprenyl diphospho-[N-acetyl-alpha-D-glucosaminyl-(1->4)]-N-acetyl-alpha-D-muramoyl-L-alanyl-D-glutamyl-meso-2,6-diaminopimeloyl-D-alanyl-D-alanine + UDP + H(+) [RHEA:31227]
  Location: Cell inner membrane; Peripheral membrane protein; Cytoplasmic side
  Function: Cell wall formation. Catalyzes the transfer of a GlcNAc subunit on undecaprenyl-pyrophosphoryl-MurNAc-pentapeptide (lipid intermediate I) to form undecaprenyl-pyrophosphoryl-MurNAc-(pentapeptide)GlcNAc (lipid intermediate II).
  Evidence for the pathway: by sequence model
Member: Glutamate racemase, gene murI (Gmet_0547), UniProt Q39Y84, EC 5.1.1.3
  L-glutamate = D-glutamate [RHEA:12813]
  Function: Provides the (R)-glutamate required for cell wall biosynthesis.
  Evidence for the pathway: by sequence model
